Organism: Mus musculus
Source: PhosphoSitePlus regulatory sites

Modified sites with a known effect (1):
- S243 phosphorylation: RASVSDLsPRERSPA | domain THRAP3_BCLAF1 | function: molecular association, regulation | protein binding: PPAR-gamma (induced) | PMID 34526909

Protein: Thrap3 (thyroid hormone receptor associated protein 3)
Protein type: RNA-binding; Transcription, coactivator/corepressor
UniProt: Q569Z6
